Candidate Homo sapiens genes, from OCR of the figure and alias matching: PTEN, MTOR, HMGB1, BCL2, PDE10A

Caption: Summary of the proposed cellular signalling affected by PPV. Red crosses indicate the possible sites where PPV exerts its effects. Solid black arrows indicate the pathways and dotted arrows indicate a possible interaction. HMGB1 interacts with RAGE which induces cellular signals that affect several pathways. Once NF-kB is activated, it translocates to the nucleus where it interacts with DNA and upregulates the transcription of several genes, including HMGB1 and TNF. The interaction of HMGB1 with T Cell immunoglobulin mucin–3 (TIM-3) induces the secretion of VEGF to promote tumour angiogenesis, an immunoregulatory protein. VEGF can then stimulate MEK, which leads to ERK activation. AC controls the formation of cAMP from 5′AMP, and PDE10A degrades cAMP back into 5′AMP. Inhibition of PDE10A can lead to the build-up of cAMP, which increases the available levels of PKA and PGE2. PKA can then upregulate CREB, which increases the transcription of several downstream molecules, including HMGB1, and surviving. HMGB1 can inhibit the caspase 3/9 pathway, releasing proapoptotic inhibitors such as BAX and controls the protein levels of Bcl-2 [,]. Image designed by DA Gomes using Microsoft® Office PowerPoint (Microsoft Office enterprise 2007, 2006 Microsoft Corporation, Redmond, WA, USA).
Paper: In Vitro Effects of Papaverine on Cell Migration and Vascular Endothelial Growth Factor in Cancer Cell Lines. Daniella Anthea Gomes, et al. Int J Mol Sci. 2022 May;23(9):4654. PMC9104338, F9
Pathway figure: In Vitro Effects of Papaverine on Cell Migration and Vascular Endothelial Growth Factor in Cancer Cell Lines
